Ortholog: interleukin 36 beta
KEGG ortholog K05486
Symbol: IL36B, IL1F8

## Pathways
  Cytokine-cytokine receptor interaction (map04060)

## Functional classification
  KEGG Orthology (KO) > Brite Hierarchies > Protein families: signaling and cellular processes > Cytokines and neuropeptides
  Cytokines and neuropeptides > Cytokines > Interleukins

## Genes in model organisms
  Homo sapiens (human): IL36B
  Mus musculus (house mouse): Il36b
  Rattus norvegicus (rat): Il36b

## Cross-references
  GO: 0005149

## References
  Smith DE et al. Four new members expand the interleukin-1 superfamily. J Biol Chem 275:1169-75 (2000) doi:10.1074/jbc.275.2.1169
